MNXR194415: reaction in the MetaNetX namespace

Reaction: L-threonyl-[protein] (MNXM1090235) + acetyl-CoA (MNXM1104266) = O-acetyl-L-threonyl-[protein] (MNXM1135019) + CoA (MNXM727276)
Not balanced or not checked.
Compounds:
- L-threonyl-[protein] (MNXM1090235; rheaG:11060)
- acetyl-CoA (MNXM1104266; chebi:57288), C23H34N7O17P3S, charge -4, SMILES CC(=O)SCCNC(=O)CCNC(=O)[C@H](O)C(C)(C)COP(=O)([O-])OP(=O)([O-])OC[C@H]1O[C@@H](N2C=NC3=C2N=CN=C3N)[C@H](O)[C@@H]1OP(=O)([O-])[O-]
- O-acetyl-L-threonyl-[protein] (MNXM1135019; rheaG:16780)
- CoA (MNXM727276; chebi:57287), C21H32N7O16P3S, charge -4, SMILES CC(C)(COP(=O)([O-])OP(=O)([O-])OC[C@H]1O[C@@H](N2C=NC3=C2N=CN=C3N)[C@H](O)[C@@H]1OP(=O)([O-])[O-])[C@@H](O)C(=O)NCCC(=O)NCCS

The same reaction in each source database:
- Rhea 65340: L-threonyl-[protein] + acetyl-CoA = O-acetyl-L-threonyl-[protein] + CoA
